Pin1 (MGI:MGI:1346036)
GO-CAM causal activity model. Organism: Mus musculus.

Annotated activities:
- Pin1 acts causally upstream of or within regulation of cell population proliferation (occurs in primordial germ cell of trunk mesenchyme) [PMID 12810604]
- Pin1 acts causally upstream of or within regulation of cell population proliferation (occurs in primordial germ cell of gonad) [PMID 12810604]
- Pin1 acts causally upstream of or within positive regulation of protein phosphorylation [GO_REF:0000008]
- Pin1 acts causally upstream of or within regulation of cytokinesis [GO_REF:0000008, PMID 19638580]
- Pin1 acts causally upstream of or within regulation of cell population proliferation (occurs in germ cell of ovary) [PMID 12810604]
- Pin1 has peptidyl-prolyl cis-trans isomerase activity [PMID 17548053]
- Pin1 has protein binding; input Cep55 [PMID 19638580]
Other statements:
- Pin1 (located in midbody) [GO_REF:0000008]